MNXR165158: amicoumacin kinase

Reaction: H(+) (MNXM1) + ADP (MNXM40333) + amicoumacin B 2-phosphate (MNXM819565) = ATP (MNXM3) + AI-77-B (MNXM819563)
Mass and charge balanced.
Compounds:
- H(+) (MNXM1; mnx:PROTON), H, charge 1, SMILES [H+]
- ADP (MNXM40333; chebi:456216), C10H12N5O10P2, charge -3, SMILES NC1=NC=NC2=C1N=CN2[C@@H]1O[C@H](COP(=O)([O-])OP(=O)([O-])[O-])[C@@H](O)[C@H]1O
- amicoumacin B 2-phosphate (MNXM819565; metacycM:CPD-22566), C20H27N2O11P, charge -2, SMILES CC(C)C[C@H](NC(=O)[C@@H](OP(=O)([O-])[O-])[C@@H](O)[C@@H]([NH3+])CC(=O)[O-])[C@@H]1CC2=C(C(=O)O1)C(O)=CC=C2
- ATP (MNXM3; chebi:30616), C10H12N5O13P3, charge -4, SMILES NC1=NC=NC2=C1N=CN2[C@@H]1O[C@H](COP(=O)([O-])OP(=O)([O-])OP(=O)([O-])[O-])[C@@H](O)[C@H]1O
- AI-77-B (MNXM819563; chebi:210281), C20H28N2O8, charge 0, SMILES CC(C)C[C@H](NC(=O)[C@@H](O)[C@@H](O)[C@@H](N)CC(=O)O)[C@@H]1CC2=CC=CC(O)=C2C(=O)O1
EC numbers: 2.7.1.230 (amicoumacin kinase)

The same reaction in each source database:
- MetaCyc RXN-20942: ATP + amicoumacin B => ADP + amicoumacin B 2-phosphate + H+
